MNXR168278: tRNA (adenine(22)-N(1))-methyltransferase

Reaction: adenosine(22) in tRNA (MNXM1090065) + S-adenosyl-L-methionine (MNXM1363767) = N(1)-methyladenosine(22) in tRNA (MNXM1090066) + S-adenosyl-L-homocysteine (MNXM1102167)
Not balanced or not checked.
Compounds:
- adenosine(22) in tRNA (MNXM1090065; rheaG:10361)
- S-adenosyl-L-methionine (MNXM1363767; chebi:59789), C15H23N6O5S, charge 1, SMILES C[S+](CC[C@H]([NH3+])C(=O)[O-])C[C@H]1O[C@@H](N2C=NC3=C2N=CN=C3N)[C@H](O)[C@@H]1O
- N(1)-methyladenosine(22) in tRNA (MNXM1090066; rheaG:10362)
- S-adenosyl-L-homocysteine (MNXM1102167; chebi:57856), C14H20N6O5S, charge 0, SMILES NC1=NC=NC2=C1N=CN2[C@@H]1O[C@H](CSCC[C@H]([NH3+])C(=O)[O-])[C@@H](O)[C@H]1O
EC numbers: 2.1.1.217 (tRNA (adenine(22)-N(1))-methyltransferase)

The same reaction in each source database:
- Rhea 43144: adenosine(22) in tRNA + S-adenosyl-L-methionine = N(1)-methyladenosine(22) in tRNA + S-adenosyl-L-homocysteine + H(+)
